VGF: innate immunity interactions
Curated in InnateDB. Organism: Homo sapiens.

RNF2 interacts with VGF (physical association). anti bait coimmunoprecipitation, epithelial cell, prostate gland, PMID 24457600; affinity chromatography technology, PMID 24457600
SUZ12 interacts with VGF (physical association). anti bait coimmunoprecipitation, epithelial cell, prostate gland, PMID 24457600; affinity chromatography technology, PMID 24457600